Caption: Model of feedback regulation for the maintenance of zinc homeostasis in the ER (in the early secretory pathway). A disturbance in zinc homeostasis, such as zinc deficiency or zinc overload, in the ER (and perhaps in the early secretory pathway) induces homeostatic ER stress. The unfolded protein response (UPR) leads to the activation of transcription factors such as ATF4, ATF6, and XBP1, and increases the transcription of several ZNT and ZIP transporter genes. These activities of ZNT and ZIP transporters then contribute to the maintenance of zinc homeostasis in the ER (and in the early secretory pathway), and thus attenuate homeostatic ER stress. Zn: zinc.
Paper: Understanding the Contribution of Zinc Transporters in the Function of the Early Secretory Pathway. Taiho Kambe, et al. Int J Mol Sci. 2017 Oct;18(10):2179. PMC5666860, F3
Pathway figure: Model of feedback regulation for the maintenance of zinc homeostasis in the ER (in the early secretory pathway)
